Organism: Homo sapiens

Complexes listed under this subunit:
- [this subunit], TLN2 [KEGG-MEDICUS]
- [this subunit], CTNNA1 [PDB; PDB:4ehp]
- [this subunit], SORBS1 [PDB; PDB:4lnp, PDB:4ln2]
- [this subunit] x2, RAVER1 x2 [PDB; PDB:3h2v, PDB:3h2u, PDB:3vf0]
- [this subunit] x2 [PDB; PDB:5l0g, PDB:1tr2, PDB:5l0j, PDB:5l0f, PDB:1rke, PDB:5l0c, PDB:5l0d, PDB:4pr9]
- Talin-1-Vinculin focal adhesion activation complex: [this subunit], TLN1 [ComplexPortal, KEGG-MEDICUS, PDB; PMID 29045864, 14755292, 18056416; PDB:4dj9, PDB:4DJ9, PDB:1syq, PDB:1RKC, PDB:1SYQ]

Subunit: VCL